Pathway: lipopolysaccharide biosynthesis
Organism: Pectobacterium carotovorum subsp. carotovorum (strain PC1)

Class: Bacterial outer membrane biogenesis

Member: Bifunctional polymyxin resistance protein ArnA, gene arnA (PC1_2926), UniProt C6DAW5, EC 2.1.2.13, 1.1.1.305
  UDP-alpha-D-glucuronate + NAD(+) = UDP-beta-L-threo-pentopyranos-4-ulose + CO2 + NADH [RHEA:24702]
  UDP-4-amino-4-deoxy-beta-L-arabinose + (6R)-10-formyltetrahydrofolate = UDP-4-deoxy-4-formamido-beta-L-arabinose + (6S)-5,6,7,8-tetrahydrofolate + H(+) [RHEA:24706]
  Function: Bifunctional enzyme that catalyzes the oxidative decarboxylation of UDP-glucuronic acid (UDP-GlcUA) to UDP-4-keto-arabinose (UDP-Ara4O) and the addition of a formyl group to UDP-4-amino-4-deoxy-L-arabinose (UDP-L-Ara4N) to form UDP-L-4-formamido-arabinose (UDP-L-Ara4FN). The modified arabinose is attached to lipid A and is required for resistance to polymyxin and cationic antimicrobial peptides.
  Evidence for the pathway: by sequence model
Member: UDP-4-amino-4-deoxy-L-arabinose--oxoglutarate aminotransferase, gene arnB (PC1_2928), UniProt C6DAW7, EC 2.6.1.87
  UDP-4-amino-4-deoxy-beta-L-arabinose + 2-oxoglutarate = UDP-beta-L-threo-pentopyranos-4-ulose + L-glutamate [RHEA:24710]
  Cofactors: pyridoxal 5'-phosphate
  Function: Catalyzes the conversion of UDP-4-keto-arabinose (UDP-Ara4O) to UDP-4-amino-4-deoxy-L-arabinose (UDP-L-Ara4N). The modified arabinose is attached to lipid A and is required for resistance to polymyxin and cationic antimicrobial peptides.
  Evidence for the pathway: by sequence model
Member: Undecaprenyl-phosphate 4-deoxy-4-formamido-L-arabinose transferase, gene arnC (PC1_2927), UniProt C6DAW6, EC 2.4.2.53
  UDP-4-deoxy-4-formamido-beta-L-arabinose + di-trans,octa-cis-undecaprenyl phosphate = 4-deoxy-4-formamido-alpha-L-arabinopyranosyl di-trans,octa-cis-undecaprenyl phosphate + UDP [RHEA:27722]
  Location: Cell inner membrane; Multi-pass membrane protein
  Function: Catalyzes the transfer of 4-deoxy-4-formamido-L-arabinose from UDP to undecaprenyl phosphate. The modified arabinose is attached to lipid A and is required for resistance to polymyxin and cationic antimicrobial peptides.
  Evidence for the pathway: by sequence model
Member: 2-dehydro-3-deoxyphosphooctonate aldolase, gene kdsA (PC1_2110), UniProt C6DHX7, EC 2.5.1.55
  D-arabinose 5-phosphate + phosphoenolpyruvate + H2O = 3-deoxy-alpha-D-manno-2-octulosonate-8-phosphate + phosphate [RHEA:14053]
  Location: Cytoplasm
  Evidence for the pathway: by sequence model
Member: 3-deoxy-manno-octulosonate cytidylyltransferase, gene kdsB (PC1_1772), UniProt C6DFA4, EC 2.7.7.38
  3-deoxy-alpha-D-manno-oct-2-ulosonate + CTP = CMP-3-deoxy-beta-D-manno-octulosonate + diphosphate [RHEA:23448]
  Location: Cytoplasm
  Evidence for the pathway: by sequence model
